Methylglyoxal degradation in Hydrogenovibrio crunogenus (strain DSM 25203 / XCL-2) (Thiomicrospira crunogena)

Class: Secondary metabolite metabolism

Sub-pathway: (R)-lactate from methylglyoxal
Step 2 of 2: Hydroxyacylglutathione hydrolase, gene gloB (Tcr_0926), UniProt Q31H51, EC 3.1.2.6
  an S-(2-hydroxyacyl)glutathione + H2O = a 2-hydroxy carboxylate + glutathione + H(+) [RHEA:21864]
  Cofactors: Zn(2+)
  Evidence for the pathway: by sequence model
